# chromosome transmission fidelity protein 18
KEGG ortholog K11269
Symbol: CTF18, CHL12

Functional classification:
KEGG Orthology (KO) > Brite Hierarchies > Protein families: genetic information processing > Chromosome and associated proteins
Chromosome and associated proteins > Eukaryotic type > Sister chromatid cohesion proteins > CTF18-RFC complex

Genes in model organisms:
Homo sapiens (human): CHTF18
Mus musculus (house mouse): Chtf18
Drosophila melanogaster (fruit fly): cutlet
Caenorhabditis elegans (nematode): ctf-18
Saccharomyces cerevisiae (budding yeast): CTF18
Arabidopsis thaliana (thale cress): CTF18
Rattus norvegicus (rat): Chtf18
Danio rerio (zebrafish): chtf18
Schizosaccharomyces pombe (fission yeast): ctf18
Oryza sativa japonica (Japanese rice): 4332344

References:
Shiomi Y et al. A second proliferating cell nuclear antigen loader complex, Ctf18-replication factor C, stimulates DNA polymerase eta activity. J Biol Chem 282:20906-14 (2007) PMID:17545166
Bylund GO and Burgers PM. Replication protein A-directed unloading of PCNA by the Ctf18 cohesion establishment complex. Mol Cell Biol 25:5445-55 (2005) PMID:15964801
